FARP2 (Homo sapiens): relations recorded in Comparative Toxicogenomics Database
Pathway Commons computed the links between genes from records about chemicals. Many just mean that two genes share a chemical or a treatment in the cited papers.

FARP2 is affected by CGP 52608 [PMID 28238834]; N(alpha)-methyl-L-tryptophan [PMID 31054353]; all-trans-retinoic acid [PMID 33167477]; amiodarone [PMID 19774075]; benzo[a]pyrene [PMID 22316170, 27901495]; bisphenol A [PMID 31601247, 33376534, 33670352]; caffeine [PMID 35688186]; diazinon [PMID 22964155]; doxorubicin [PMID 29803840]; entinostat [PMID 27188386]; fulvestrant [PMID 31601247]; p-chloromercuribenzoic acid [PMID 27188386]; paracetamol [PMID 22230336, 33387578]; quercetin [PMID 21632981]; silicon dioxide [PMID 25895662]; urethane [PMID 28818685].
FARP2 is in a complex with RORA.